Pathway figure: ST2/IL-33 immune cells signaling pathway
Paper: The ST2/Interleukin-33 Axis in Hematologic Malignancies: The IL-33 Paradox. Alessandro Allegra, et al. Int J Mol Sci. 2019 Oct;20(20):5226. PMC6834139, F2
Candidate Homo sapiens genes, from OCR of the figure and alias matching: IL33, ST2, HGF, IL16, MYD88, IRAK1, IK, IGF1, TGFB1, IFNG
Candidate Mus musculus genes, from OCR of the figure and alias matching: Hgf, Il16, Myd88, Irak1, Ik, Igf1, Tgfb1, Ifng, Apk

Caption: ST2/IL-33 immune cells signaling pathway. IL-33 either binds to the ST2 receptor, recruiting MyD88 to its intracellular domain. MyD88 binding recruits IL-1R-associated kinase (IRAK) 1 and 4, leading to either the NF-κB or MAPK pathway being activated. Their activations promote inflammatory cytokine expressions. ST2/IL-33 signaling has been shown to promote Treg and immune system cells function and expansion through enhancing TGF-β1-mediated differentiation though a p38-dependent mechanism. ST2/IL-33 link activates the transcription of several genes involved in tumorigenesis, inflammation and immune regulation.
